A KEGG ortholog group

## Reactions catalysed
  2-Hydroxyethylphosphonate + NAD+ <=> Phosphonoacetaldehyde + NADH + H+ (R09478)

## Pathways
  Phosphonate and phosphinate metabolism (map00440)
  Biosynthesis of various antibiotics (map00998)
  Metabolic pathways (map01100)
  Biosynthesis of secondary metabolites (map01110)

## Functional classification
  Enzymes > 1. Oxidoreductases > 1.1  Acting on the CH-OH group of donors > 1.1.1  With NAD+ or NADP+ as acceptor > 1.1.1.309  phosphonoacetaldehyde reductase (NADH)

This ortholog is phosphonoacetaldehyde reductase.
KEGG ortholog K12904
Symbol: phpC
EC: 1.1.1.309

## References
  Blodgett JA et al. Molecular cloning, sequence analysis, and heterologous expression of the phosphinothricin tripeptide biosynthetic gene cluster from Streptomyces viridochromogenes DSM 40736. Antimicrob Agents Chemother 49:230-40 (2005) doi:10.1128/AAC.49.1.230-240.2005
  Metcalf WW and van der Donk WA. Biosynthesis of phosphonic and phosphinic acid natural products. Annu Rev Biochem 78:65-94 (2009) doi:10.1146/annurev.biochem.78.091707.100215
